MNXR147183: myo-Inositol 6-O-methyltransferase

Reaction: S-adenosyl-L-homocysteine + H(+) + 1D-6-O-methyl-myo-inositol = myo-inositol + S-adenosyl-L-methionine
Mass and charge balanced.
Compounds:
- S-adenosyl-L-homocysteine (MNXM1102167; chebi:57856), C14H20N6O5S, charge 0, SMILES NC1=NC=NC2=C1N=CN2[C@@H]1O[C@H](CSCC[C@H]([NH3+])C(=O)[O-])[C@@H](O)[C@H]1O
- H(+) (MNXM1; mnx:PROTON), H, charge 1, SMILES [H+]
- 1D-6-O-methyl-myo-inositol (MNXM733522; chebi:28762), C7H14O6, charge 0, SMILES CO[C@H]1[C@H](O)[C@H](O)[C@H](O)[C@@H](O)[C@@H]1O
- myo-inositol (MNXM1105941; chebi:17268), C6H12O6, charge 0, SMILES O[C@H]1[C@H](O)[C@@H](O)[C@H](O)[C@@H](O)[C@H]1O
- S-adenosyl-L-methionine (MNXM1363767; chebi:59789), C15H23N6O5S, charge 1, SMILES C[S+](CC[C@H]([NH3+])C(=O)[O-])C[C@H]1O[C@@H](N2C=NC3=C2N=CN=C3N)[C@H](O)[C@@H]1O
EC numbers: 2.1.1.129 (inositol 4-methyltransferase)

The same reaction in each source database:
- ModelSEED rxn00887 (myo-Inositol 6-O-methyltransferase): S-Adenosyl-L-methionine + L-Inositol = S-Adenosyl-homocysteine + H+ + 6-O-Methyl-myo-inositol
